Reaction: ATP + L-Glutamate + L-Cysteine <-> ADP + Phosphate + gamma-L-Glutamyl-L-cysteine (SABIO-RK)

Arabidopsis thaliana: glutamate---cysteine ligase (EC 6.3.2.2), GSH1 (P46309). Source: Arabidopsis thaliana glutamate-cysteine ligase: functional properties, kinetic mechanism, and regulation of activity (PMID 15180996).
  L-Glutamate + L-Cysteine + ATP => ADP + gamma-L-Glutamyl-L-cysteine + Phosphate; rate law Michaelis-Menten; recombinant; pH 7, 25 °C; concentration(L-Cysteine) 0.0001 to 0.02 M, kcat/Km(L-Cysteine) 46.9 M^-1 s^-1, concentration(L-Glutamate) 0.08 M, concentration(unknown compound) 0.1 mg/ml, kcat 0.075 ± 0.001667 s^-1, Km(L-Cysteine) 0.0016 ± 0.0002 M, concentration(ATP) 0.02 M
  L-Glutamate + L-Cysteine + ATP => ADP + Phosphate + gamma-L-Glutamyl-L-cysteine; rate law Michaelis-Menten; recombinant; pH 7, 25 °C; concentration(ATP) 0.02 M, kcat/Km(L-Glutamate) 10.1 M^-1 s^-1, Km(L-Glutamate) 0.0091 ± 0.001 M, concentration(L-Glutamate) 0.001 to 0.08 M, kcat 0.1017 ± 0.003333 s^-1, concentration(unknown compound) 0.1 mg/ml, concentration(L-Cysteine) 0.02 M
  L-Cysteine + ATP + L-Glutamate => Phosphate + ADP + gamma-L-Glutamyl-L-cysteine; rate law Michaelis-Menten; recombinant; pH 7, 25 °C; concentration(L-Cysteine) 0.02 M, concentration(unknown compound) 0.1 mg/ml, concentration(ATP) 0.00025 to 0.02 M, concentration(L-Glutamate) 0.08 M, kcat/Km(ATP) 42 M^-1 s^-1, kcat 0.1133 ± 0.003333 s^-1, Km(ATP) 0.0027 ± 0.0002 M
  L-Cysteine + L-Glutamate + ATP => ADP + Phosphate + gamma-L-Glutamyl-L-cysteine; inhibited by Reduced glutathione; rate law Noncompetitive inhibition; recombinant; pH 7, 25 °C; concentration(L-Cysteine) 0.01 M, concentration(ATP) 0.005 M, Km(L-Glutamate) 0.0091 ± 0.001 M, Ki(Reduced glutathione) 0.00072 ± 5e-05 M, concentration(L-Glutamate) 0.001 to 0.04 M, concentration(Reduced glutathione) 0 to 0.0025 M
  ATP + L-Glutamate + L-Cysteine => Phosphate + gamma-L-Glutamyl-L-cysteine + ADP; inhibited by Reduced glutathione; rate law Noncompetitive inhibition; recombinant; pH 7, 25 °C; concentration(L-Cysteine) 0.0005 to 0.02 M, concentration(L-Glutamate) 0.02 M, Km(L-Cysteine) 0.0016 ± 0.0002 M, concentration(ATP) 0.005 M, concentration(Reduced glutathione) 0 to 0.005 M, Ki(Reduced glutathione) 0.00221 ± 0.00014 M
  L-Glutamate + L-Cysteine + ATP => gamma-L-Glutamyl-L-cysteine + ADP + Phosphate; inhibited by S-Butyl-DL-homocysteine-[S,R]-sulfoximine; rate law Irreversible inactivation; recombinant; pH 7, 25 °C; concentration(S-Butyl-DL-homocysteine-[S,R]-sulfoximine) 0 to 0.05 M, half-life 1722 s, Ki(S-Butyl-DL-homocysteine-[S,R]-sulfoximine) 0.0012 M, concentration(ATP) 0.005 M, concentration(L-Cysteine) 0.01 M, concentration(unknown compound) 1.25 mg/ml, concentration(L-Glutamate) 0.02 M, kinact 0.0004 s^-1
  L-Glutamate + ATP + L-Cysteine => gamma-L-Glutamyl-L-cysteine + ADP + Phosphate; inhibited by Cystamine; rate law Irreversible inactivation; recombinant; pH 7, 25 °C; concentration(ATP) 0.005 M, concentration(Cystamine) 0 to 0.05 M, Ki(Cystamine) 0.011 M, concentration(unknown compound) 1.25 mg/ml, concentration(L-Cysteine) 0.01 M, kinact 0.0004667 s^-1, half-life 1470 s, concentration(L-Glutamate) 0.02 M
Escherichia coli: glutamate---cysteine ligase (EC 6.3.2.2), gshA (P0A6W9), gshA (P0A6X0), gshA (Q8X900). Source: Escherichia coli gamma-Glutamylcysteine Synthetase (PMID 11675389).
  L-Cysteine + L-Glutamate + ATP => gamma-L-Glutamyl-L-cysteine + Phosphate + ADP; cofactor Mn2+; recombinant; pH 8.2, 37 °C; concentration(L-Glutamate) 0.025 M, concentration(Mn2+) 0.01 M, Vmax 73.61 ± 2.222 mol s^-1 g^-1, concentration(ATP) 0.01 M, Km(L-Cysteine) 4.5e-05 ± 4e-06 M
Escherichia coli: glutamate---cysteine ligase (EC 6.3.2.2), gshA (Q8X900), gshA (P0A6W9), gshA (P0A6X0). Source: Escherichia coli gamma-Glutamylcysteine Synthetase (PMID 11675389).
  ATP + L-Glutamate + L-Cysteine => gamma-L-Glutamyl-L-cysteine + Phosphate + ADP; cofactor Mg2+; recombinant; pH 8.2, 37 °C; concentration(L-Glutamate) 0.025 M, Km(L-Cysteine) 0.0001 ± 2e-05 M, concentration(ATP) 0.01 M, concentration(Mg2+) 0.025 M, Vmax 997.2 ± 55.56 mol s^-1 g^-1
Pasteurella multocida: glutamate---cysteine ligase (EC 6.3.2.2), gshAB (Q9CM00). Source: Characterization of the Bifunctional gamma-Glutamate-cysteine Ligase/Glutathione Synthetase (GshF) of Pasteurella multocida (PMID 16339152).
  ATP + L-Cysteine + L-Glutamate => gamma-L-Glutamyl-L-cysteine + ADP + Phosphate; recombinant; pH 8.2, 25 °C; concentration(L-Glutamate) 0 to 0.05 M, kcat/Km(L-Glutamate) 4580 M^-1 s^-1, concentration(L-Cysteine) 0 to 0.002 M, Km(ATP) 0.00025 ± 2.4e-05 M, kcat/Km(L-Cysteine) 1.15e+05 M^-1 s^-1, kcat 25.3 ± 2.3 s^-1, kcat 22.4 ± 2.6 s^-1, kcat 24.3 ± 1.3 s^-1, concentration(ATP) 0 to 0.0025 M, Km(L-Glutamate) 0.0053 ± 0.00033 M, kcat/Km(ATP) 8.96e+04 M^-1 s^-1, Km(L-Cysteine) 0.00022 ± 3.2e-05 M
  ATP + L-Glutamate + L-Cysteine => gamma-L-Glutamyl-L-cysteine + Phosphate + ADP; inhibited by Reduced glutathione; rate law Feed-back inhibition; recombinant; pH 8.2, 25 °C; concentration(L-Glutamate) 0.0053 M, concentration(Reduced glutathione) 0 to 0.1 M, Hill coefficient(Reduced glutathione) 1.65, concentration(L-Cysteine) 0.00022 M, concentration(ATP) 0.00025 M, Ki(Reduced glutathione) 0.0136 M
Rattus norvegicus: glutamate---cysteine ligase (EC 6.3.2.2).
  L-Cysteine + L-Glutamate + ATP => gamma-L-Glutamyl-L-cysteine + Phosphate + ADP; rate law Michaelis-Menten; pH 8.2, 37 °C; concentration(L-Glutamate) 0.01 M, concentration(L-Cysteine) 0 to 0.01 M, concentration(ATP) 0.005 M, Vmax 0.03088 katal g^-1, Km(L-Cysteine) 0.00031 M
Rattus norvegicus: glutamate---cysteine ligase (EC 6.3.2.2), Gclc (P19468), Gclm (P48508), Gclm (P48508). Source: Spatial activities and induction of glutamate-cysteine ligase (GCL) in the postimplantation rat embryo and visceral yolk sac (PMID 15115889).
  L-Glutamate + L-Cysteine + ATP => ADP + gamma-L-Glutamyl-L-cysteine + Phosphate; tissue embryo; pH 8.2, 37 °C; Km(L-Cysteine) 3e-05 M, concentration(unknown compound) 1.33 mg/ml, concentration(ATP) 0.006 M, Vmax 3e-09 mol s^-1 g^-1, concentration(L-Glutamate) 0.008 M, concentration(L-Cysteine) 0 to 0.0005 M
  L-Glutamate + L-Cysteine + ATP => ADP + gamma-L-Glutamyl-L-cysteine + Phosphate; tissue visceral yolk sac; pH 8.2, 37 °C; Vmax 4.667e-09 mol s^-1 g^-1, concentration(unknown compound) 1.33 mg/ml, Km(L-Cysteine) 3e-05 M, concentration(ATP) 0.006 M, concentration(L-Cysteine) 0 to 0.0005 M, concentration(L-Glutamate) 0.008 M
  L-Cysteine + ATP + L-Glutamate => gamma-L-Glutamyl-L-cysteine + ADP + Phosphate; tissue visceral yolk sac; pH 8.2, 37 °C; concentration(ATP) 0.006 M, concentration(L-Glutamate) 0 to 0.02 M, Vmax 3.333e-09 mol s^-1 g^-1, concentration(unknown compound) 1.33 mg/ml, Km(L-Glutamate) 0.00075 M, concentration(L-Cysteine) 0.0001 M
  L-Cysteine + L-Glutamate + ATP => Phosphate + gamma-L-Glutamyl-L-cysteine + ADP; tissue embryo; pH 8.2, 37 °C; Km(L-Glutamate) 0.00138 M, concentration(L-Cysteine) 0.0001 M, Vmax 2.333e-09 mol s^-1 g^-1, concentration(L-Glutamate) 0 to 0.02 M, concentration(unknown compound) 1.33 mg/ml, concentration(ATP) 0.006 M
Streptococcus agalactiae: glutamate---cysteine ligase (EC 6.3.2.2).
  L-Cysteine + L-Glutamate + ATP => gamma-L-Glutamyl-L-cysteine + Phosphate + ADP; rate law Competitive inhibition; recombinant; pH 8.2, 37 °C; concentration(L-Buthionine-S-sulfoximine) 0.00062 to 0.0031 M, kinact 0.002167 ± 0.0001667 s^-1, concentration(L-Glutamate) 0.017 to 0.1 M, concentration(ATP) 0.01 M, Kd(L-Buthionine-S-sulfoximine) 0.0028 ± 0.0003 M, Ki(L-Buthionine-S-sulfoximine) 0.0049 ± 0.0002 M
Streptococcus agalactiae: glutamate---cysteine ligase (EC 6.3.2.2), gshAB (Q8DXM9). Source: Glutathione Synthesis in Streptococcus agalactiae (PMID 15642737).
  L-Glutamate + ATP + L-Cysteine => Phosphate + gamma-L-Glutamyl-L-cysteine + ADP; recombinant; pH 8.4, 37 °C; Km(L-Glutamate) 0.022 ± 0.001 M, concentration(L-Cysteine) 0.01 M, concentration(ATP) 0.01 M, concentration(L-Glutamate) 0.1 M, Km(L-Cysteine) 0.000156 ± 9e-06 M, Km(ATP) 6.4e-05 ± 1.1e-05 M, Vmax 0.0215 ± 0.00105 katal g^-1